miRNA maturation by TRUB1 (Human)
Organism: Homo sapiens
Type: Gene Ontology causal activity model

Steps, upstream to downstream:
1. pre-miRNA binding, enabled by TRUB1 [direct assay: PMID 32926445]
   input: URS00005EB5B7_9606 [PMID 32926445]
   part of: positive regulation of pre-miRNA processing [PMID 32926445]
   directly negatively regulates (-) step 2 (LIN28A pre-miRNA binding)
2. pre-miRNA binding, enabled by LIN28A [direct assay: PMID 21247876]
   input: URS00005EB5B7_9606 [PMID 21247876]
   part of: negative regulation of pre-miRNA processing [PMID 21247876]
   directly negatively regulates (-) step 3 (DGCR8 protein-RNA adaptor activity)
3. protein-RNA adaptor activity, enabled by DGCR8 [direct assay: PMID 15574589]
   part of: positive regulation of pre-miRNA processing [PMID 15574589, PMID 32926445]

Gene products: DGCR8, LIN28A, TRUB1, URS00005EB5B7_9606